ankaferd blood stopper
organism not stated, Comparative Toxicogenomics Database, MeSH C539751

Effects on cell and tissue processes:
- ankaferd blood stopper results in increased hemostasis (PMID 26925418)
